Advanced glycosylation endproduct receptor signaling

Organism: Homo sapiens
Source: Reactome R-HSA-879415

Advanced Glycosylation End- product-specific Receptor (AGER) also known as Receptor for Advanced Glycation End-products (RAGE) is a multi-ligand membrane receptor belonging to the immunoglobulin superfamily. It is considered to be a Pattern Recognition Receptor (Liliensiek et al. 2004). It recognizes a large variety of modified proteins known as advanced glycation/glycosylation endproducts (AGEs), a heterogenous group of structures that are generated by the Maillard reaction, a consequence of long-term incubation of proteins with glucose (Ikeda et al. 1996). Their accumulation is associated with diabetes, atherosclerosis, renal failure and ageing (Schmidt et al. 1999). The most prevalent class of AGE in vivo are N(6)-carboxymethyllysine (NECML) adducts (Kislinger et al. 1991). In addition to AGEs, AGER is a signal transduction receptor for amyloid-beta peptide (Ab) (Yan et al. 1996), mediating Ab neurotoxicity and promoting Ab influx into the brain. AGER also responds to the proinflammatory S100/calgranulins (Hofmann et al. 1999) and High mobility group protein B1 (HMGB1/Amphoterin/DEF), a protein linked to neurite outgrowth and cellular motility (Hori et al. 1995).
The major inflammatory pathway stimulated by AGER activation is NFkappaB. Though the signaling cascade is unclear, several pieces of experimental data suggest that activation of AGER leads to sustained activation and upregulation of NFkappaB, measured as NFkappaB translocation to the nucleus, and increased levels of de novo synthesized NFkappaB (Bierhaus et al. 2001). As this is clearly an indirect effect it is represented here as positive regulation of NFkappaB translocation to the nucleus. AGER can bind ERK1/2 and thereby activate the MAPK and JNK cascades (Bierhaus et al. 2005).
PMID: 16133426, 8672512, 8751438, 15173891, 10531386, 7592757, 10399917, 11723063

Part of: Innate Immune System

Steps, following the curated links (steps without a link are placed after those that make their inputs):

Reaction 1: The TRTK-12 fragment of F-actin capping protein alpha binds the AGER ligand S100B
Inputs: S100B homodimer + F-actin capping protein alpha protein fragment TRTK-12
Outputs: F-actin capping protein fragment TRTK12:S100B homodimer
Location: extracellular region
The TRTK-12 fragment of the F-actin capping protein alpha subunit binds S100B in a calcium dependent manner. S100B undergoes a conformational change that is required for subsequent binding to effector proteins (Inman et al. 2002). S100B is a ligand for AGER (Hofmann et al. 1999). In addition this interaction between S100B andF-actin capping protein alpha could be important for regulating actin filament extension (Ivenkov et al. 1995).
Where:
  S100B homodimer = complex of 2 S100B
  F-actin capping protein alpha protein fragment TRTK-12 = any of CAPZA1(265-276), CAPZA2(265-276)
  F-actin capping protein fragment TRTK12:S100B homodimer = complex of S100B homodimer, F-actin capping protein alpha protein fragment TRTK-12
PMID: 7540176, 12470955, 10399917
Followed by: step 2

Reaction 2: Advanced glycosylation end product-specific receptor (AGER/RAGE) is a multiligand receptor
Inputs: AGER [plasma membrane] + AGER ligands [extracellular region]
Outputs: AGER ligands:AGER [plasma membrane]
Advanced glycosylation end product specific receptor (AGER) also known as Receptor for advanced glycation end products (RAGE) is a multi-ligand membrane receptor belonging to the immunoglobulin superfamily. It recognizes a large variety of modified proteins known as advanced glycation/glycosylation endproducts (AGEs) a heterogenous group of structures (Ikeda et al. 1996) that accumulate in patients with diabetes, atherosclerosis, renal failure or ageing (Schmidt et al. 1999). The most prevalent class of AGE in vivo are N(6)-carboxymethyllysine (NECML) adducts (Kislinger et al. 1991). AGER is a receptor for amyloid-beta peptide (Ab)(Yan et al. 1996), mediating Ab neurotoxicity and promoting Ab influx into the brain (Zhang et al. 2009). AGER also responds to the proinflammatory S100/calgranulins (Hofmann et al. 1999) and High mobility group protein B1 (HMGB1/Amphoterin/DEF) (Hori et al. 1995). The major pathway is NFkappaB activation, but AGER can also activate rho-GTPases and thereby MAPK and JNK cascades. (Bierhaus et al. 2005).
Where:
  AGER ligands = any of AGE adducts:Peptide, S100A12 dimer, S100B homodimer, HMGB1, SAA1(19-122), APP(672-713), APP(672-711)
  AGE adducts:Peptide = complex of Peptide, AGE adducts
  AGE adducts = any of NECML, N(6)-(1-carboxyethyl)-L-lysine
  NECML = N(6)-carboxymethyl-L-lysine
  S100A12 dimer = complex of 2 S100A12
  AGER ligands:AGER = complex of AGER, AGER ligands
PMID: 16133426, 8672512, 8751438, 10531386, 7592757, 10399917, 19672558
Followed by: step 3

Reaction 3: AGER binds ERK1/2
Inputs: AGER ligands:AGER [plasma membrane] + MAPKs [cytosol]
Outputs: AGER ligands:AGER:ERK [plasma membrane]
Binding of ligand to AGER results in the activation of multiple signaling pathways, including the mitogen-activated protein kinase (MAPK) cascade (Lander et al. 1997), cdc42/Rac (Huttunen et al. 1999), and activation of NF-?B (Tanaka et al. 2000). A membrane-proximal cytoplasmic region of the advanced glycation end-products receptor (AGER) is responsible for binding to extracellular signal-regulated protein kinase-1 and -2 (ERK1/2 or MAPK3/1). This region is similar to the D-domain, an ERK docking site which is conserved in some ERK substrates (Ishihara et al. 2003).
Where:
  MAPKs = any of MAPK1, MAPK3
  AGER ligands:AGER:ERK = complex of AGER ligands:AGER, MAPKs
PMID: 12935895, 10829018, 10391939, 9211935

Reaction 4: AGER-1,2,3 bind AGEs
Inputs: AGE adducts:Peptide [extracellular region] + AGER-1, 2, 3 [plasma membrane]
Outputs: AGE adducts:Peptide:AGER-1,2,3 [plasma membrane]
In addition to AGER/RAGE, several other proteins have been identified as AGE-binding proteins. AGE binding proteins p60 and p90 (Yang et al. 1991) were subsequently identified as the Oligosaccharyl transferase 48 kDa subunit (Ost-48) and Glucosidease-2 subunit beta (Li et al. 1996). A third member was identified as Galectin-3 (Vlassara et al. 1995). These 3 proteins have been shown to be present on the plasma membrane of many cell types including vascular endothelium (Stitt et al. 1999). They have been designated AGE-R1, -R2 and -R3. Their suggested function is the removal and degradation of AGEs, but AGER-1 was found to negatively regulate AGER/RAGE (Lu et al. 2004), with kinetics that suggested a more complex interaction than simple competition for the same ligand.
Where:
  AGER-1, 2, 3 = any of DDOST, PRKCSH, LGALS3
  AGE adducts:Peptide:AGER-1,2,3 = complex of AGE adducts:Peptide, AGER-1, 2, 3
PMID: 15289604, 1651976, 8529130, 8855306, 10080935

Genes (13): AGER, APP, CAPZA1, CAPZA2, DDOST, HMGB1, LGALS3, MAPK1, MAPK3, PRKCSH, S100A12, S100B, SAA1